A KEGG ortholog group

Functional classification:
  KEGG Orthology (KO) > Brite Hierarchies > Protein families: genetic information processing > Transcription factors
  Transcription factors > Prokaryotic type > Helix-turn-helix > GntR family

This ortholog is GntR family transcriptional regulator, nutrient-sensing system regulator.
KEGG ortholog K24969
Symbol: dasR

Cross-references:
  COG: COG2188

References:
  Rigali S et al. Extending the classification of bacterial transcription factors beyond the helix-turn-helix motif as an alternative approach to discover new cis/trans relationships. Nucleic Acids Res 32:3418-26 (2004) doi:10.1093/nar/gkh673
